One subsystem of Fuentealb2016 - Genome-scale metabolic reconstruction (iPF215) of Piscirickettsia salmonis LF-89 (BioModels MODEL1610250000), a genome-scale metabolic model of Piscirickettsia salmonis: 1 reaction.

1. poliamina
   Ornithine => CO2 (cpd00011_c0_c) + Putrescine  (cytoplasm)

Subsystem: biosintesis poliamina